Pathway: pyridoxine 5'-phosphate biosynthesis
Organism: Synechococcus sp. (strain CC9902)

Class: Cofactor biosynthesis

Sub-pathway: pyridoxine 5'-phosphate from D-erythrose 4-phosphate
Step 5 of 5: Pyridoxine 5'-phosphate synthase, gene pdxJ (Syncc9902_1414), UniProt Q3AVH3, EC 2.6.99.2
  3-amino-2-oxopropyl phosphate + 1-deoxy-D-xylulose 5-phosphate = pyridoxine 5'-phosphate + phosphate + 2 H2O + H(+) [RHEA:15265]
  Location: Cytoplasm
  Function: Catalyzes the complicated ring closure reaction between the two acyclic compounds 1-deoxy-D-xylulose-5-phosphate (DXP) and 3-amino-2-oxopropyl phosphate (1-amino-acetone-3-phosphate or AAP) to form pyridoxine 5'-phosphate (PNP) and inorganic phosphate.
  Evidence for the pathway: by sequence model
